# Upadacitinib Drug Metabolism (SMP0130776, PW132444)

Organism: Homo sapiens
Category: Metabolite Pathway / Metabolic

## Summary
Upadacitinib is a drug that is not metabolized by the human body as determined by current research and biotransformer analysis. Upadacitinib passes through the liver and is then excreted from the body mainly through the kidney.

## Proteins
Solute carrier organic anion transporter family member 1B1 (SLCO1B1, Q9Y6L6)

## Compounds and other labels in the diagram
Liver

## References
PMID 29126136, PMID 10358072, PMID 10601278, PMID 10644574